Source: MiMeDB, the Microbial Metabolites Database

Reactions (main precursor => main product):
CL(18:1(9Z)/16:0/18:1(9Z)/16:1(9Z)) => 2-MLCL(18:1(9Z)/0:0/18:1(9Z)/16:1(9Z)); enzyme: Cardiolipin-specific deacylase 1, mitochondrial; found in 2 microbes, among them Saccharomyces cerevisiae, Schizosaccharomyces pombe; source RHEA
CL(18:1(9Z)/16:0/18:1(9Z)/17:0cycw7c) => 2-MLCL(18:1(9Z)/16:0/18:1(9Z)/0:0); enzyme: Cardiolipin-specific deacylase 1, mitochondrial; found in 2 microbes, among them Saccharomyces cerevisiae, Schizosaccharomyces pombe; source RHEA
CL(18:1(9Z)/16:0/18:1(9Z)/18:1(9Z)) => 2-MLCL(18:1(9Z)/16:0/18:1(9Z)/0:0); enzyme: Cardiolipin-specific deacylase 1, mitochondrial; found in 2 microbes, among them Saccharomyces cerevisiae, Schizosaccharomyces pombe; source RHEA
CL(18:1(9Z)/16:0/18:1(9Z)/19:0cycv8c) => 2-MLCL(18:1(9Z)/16:0/18:1(9Z)/0:0); enzyme: Cardiolipin-specific deacylase 1, mitochondrial; found in 2 microbes, among them Saccharomyces cerevisiae, Schizosaccharomyces pombe; source RHEA
CL(18:1(9Z)/16:0/19:0cycv8c/16:0) => 2-MLCL(18:1(9Z)/16:0/19:0cycv8c/0:0); enzyme: Cardiolipin-specific deacylase 1, mitochondrial; found in 2 microbes, among them Saccharomyces cerevisiae, Schizosaccharomyces pombe; source RHEA
CL(18:1(9Z)/16:0/19:0cycv8c/18:1(9Z)) => 2-MLCL(18:1(9Z)/16:0/19:0cycv8c/0:0); enzyme: Cardiolipin-specific deacylase 1, mitochondrial; found in 2 microbes, among them Saccharomyces cerevisiae, Schizosaccharomyces pombe; source RHEA
CL(18:1(9Z)/16:0/19:0cycv8c/19:0cycv8c) => 2-MLCL(18:1(9Z)/16:0/19:0cycv8c/0:0); enzyme: Cardiolipin-specific deacylase 1, mitochondrial; found in 2 microbes; source RHEA
CL(18:1(9Z)/16:1(9Z)/14:0/14:0) => 2-MLCL(18:1(9Z)/0:0/14:0/16:1(9Z)); enzyme: Cardiolipin-specific deacylase 1, mitochondrial; found in 2 microbes, among them Saccharomyces cerevisiae, Schizosaccharomyces pombe; source RHEA
CL(18:1(9Z)/16:1(9Z)/14:0/16:1(9Z)) => 2-MLCL(18:1(9Z)/0:0/14:0/16:1(9Z)); enzyme: Cardiolipin-specific deacylase 1, mitochondrial; found in 2 microbes, among them Saccharomyces cerevisiae, Schizosaccharomyces pombe; source RHEA
CL(18:1(9Z)/16:1(9Z)/14:0/18:1(9Z)) => 2-MLCL(18:1(9Z)/0:0/14:0/16:1(9Z)); enzyme: Cardiolipin-specific deacylase 1, mitochondrial; found in 2 microbes, among them Saccharomyces cerevisiae, Schizosaccharomyces pombe; source RHEA
CL(18:1(9Z)/16:1(9Z)/16:1(9Z)/14:0) => 2-MLCL(18:1(9Z)/16:1(9Z)/16:1(9Z)/0:0); enzyme: Cardiolipin-specific deacylase 1, mitochondrial; found in 2 microbes, among them Saccharomyces cerevisiae, Schizosaccharomyces pombe; source RHEA
CL(18:1(9Z)/16:1(9Z)/16:1(9Z)/17:0cycw7c) => 2-MLCL(18:1(9Z)/16:1(9Z)/16:1(9Z)/0:0); enzyme: Cardiolipin-specific deacylase 1, mitochondrial; found in 2 microbes, among them Saccharomyces cerevisiae, Schizosaccharomyces pombe; source RHEA
CL(18:1(9Z)/16:1(9Z)/16:1(9Z)/19:0cycv8c) => 2-MLCL(18:1(9Z)/16:1(9Z)/16:1(9Z)/0:0); enzyme: Cardiolipin-specific deacylase 1, mitochondrial; found in 2 microbes, among them Saccharomyces cerevisiae, Schizosaccharomyces pombe; source RHEA
CL(18:1(9Z)/16:1(9Z)/17:0cycw7c/16:1(9Z)) => 2-MLCL(18:1(9Z)/16:1(9Z)/17:0cycw7c/0:0); enzyme: Cardiolipin-specific deacylase 1, mitochondrial; found in 2 microbes, among them Saccharomyces cerevisiae, Schizosaccharomyces pombe; source RHEA
CL(18:1(9Z)/16:1(9Z)/17:0cycw7c/17:0cycw7c) => 2-MLCL(18:1(9Z)/16:1(9Z)/17:0cycw7c/0:0); enzyme: Cardiolipin-specific deacylase 1, mitochondrial; found in 2 microbes, among them Saccharomyces cerevisiae, Schizosaccharomyces pombe; source RHEA
CL(18:1(9Z)/16:1(9Z)/17:0cycw7c/18:1(9Z)) => 2-MLCL(18:1(9Z)/16:1(9Z)/17:0cycw7c/0:0); enzyme: Cardiolipin-specific deacylase 1, mitochondrial; found in 2 microbes, among them Saccharomyces cerevisiae, Schizosaccharomyces pombe; source RHEA
CL(18:1(9Z)/16:1(9Z)/18:1(9Z)/14:0) => 2-MLCL(18:1(9Z)/0:0/18:1(9Z)/14:0); enzyme: Cardiolipin-specific deacylase 1, mitochondrial; found in 2 microbes, among them Saccharomyces cerevisiae, Schizosaccharomyces pombe; source RHEA
CL(18:1(9Z)/16:1(9Z)/18:1(9Z)/16:1(9Z)) => 2-MLCL(18:1(9Z)/0:0/18:1(9Z)/16:1(9Z)); enzyme: Cardiolipin-specific deacylase 1, mitochondrial; found in 2 microbes, among them Saccharomyces cerevisiae, Schizosaccharomyces pombe; source RHEA
CL(18:1(9Z)/16:1(9Z)/18:1(9Z)/17:0cycw7c) => 2-MLCL(18:1(9Z)/16:1(9Z)/18:1(9Z)/0:0); enzyme: Cardiolipin-specific deacylase 1, mitochondrial; found in 2 microbes, among them Saccharomyces cerevisiae, Schizosaccharomyces pombe; source RHEA
CL(18:1(9Z)/16:1(9Z)/18:1(9Z)/18:1(9Z)) => 2-MLCL(18:1(9Z)/16:1(9Z)/18:1(9Z)/0:0); enzyme: Cardiolipin-specific deacylase 1, mitochondrial; found in 2 microbes, among them Saccharomyces cerevisiae, Schizosaccharomyces pombe; source RHEA
CL(18:1(9Z)/16:1(9Z)/18:1(9Z)/19:0cycv8c) => 2-MLCL(18:1(9Z)/16:1(9Z)/18:1(9Z)/0:0); enzyme: Cardiolipin-specific deacylase 1, mitochondrial; found in 2 microbes, among them Saccharomyces cerevisiae, Schizosaccharomyces pombe; source RHEA
CL(18:1(9Z)/16:1(9Z)/19:0cycv8c/16:1(9Z)) => 2-MLCL(18:1(9Z)/16:1(9Z)/19:0cycv8c/0:0); enzyme: Cardiolipin-specific deacylase 1, mitochondrial; found in 2 microbes, among them Saccharomyces cerevisiae, Schizosaccharomyces pombe; source RHEA
CL(18:1(9Z)/16:1(9Z)/19:0cycv8c/18:1(9Z)) => 2-MLCL(18:1(9Z)/16:1(9Z)/19:0cycv8c/0:0); enzyme: Cardiolipin-specific deacylase 1, mitochondrial; found in 2 microbes, among them Saccharomyces cerevisiae, Schizosaccharomyces pombe; source RHEA
CL(18:1(9Z)/16:1(9Z)/19:0cycv8c/19:0cycv8c) => 2-MLCL(18:1(9Z)/16:1(9Z)/19:0cycv8c/0:0); enzyme: Cardiolipin-specific deacylase 1, mitochondrial; found in 2 microbes, among them Saccharomyces cerevisiae, Schizosaccharomyces pombe; source RHEA
CL(18:1(9Z)/17:0cycw7c/14:0/14:0) => 2-MLCL(18:1(9Z)/17:0cycw7c/14:0/0:0); enzyme: Cardiolipin-specific deacylase 1, mitochondrial; found in 2 microbes, among them Saccharomyces cerevisiae, Schizosaccharomyces pombe; source RHEA
CL(18:1(9Z)/17:0cycw7c/14:0/17:0cycw7c) => 2-MLCL(18:1(9Z)/17:0cycw7c/14:0/0:0); enzyme: Cardiolipin-specific deacylase 1, mitochondrial; found in 2 microbes, among them Saccharomyces cerevisiae, Schizosaccharomyces pombe; source RHEA
CL(18:1(9Z)/17:0cycw7c/14:0/18:1(9Z)) => 2-MLCL(18:1(9Z)/17:0cycw7c/14:0/0:0); enzyme: Cardiolipin-specific deacylase 1, mitochondrial; found in 2 microbes, among them Saccharomyces cerevisiae, Schizosaccharomyces pombe; source RHEA
CL(18:1(9Z)/17:0cycw7c/17:0cycw7c/14:0) => 2-MLCL(18:1(9Z)/17:0cycw7c/17:0cycw7c/0:0); enzyme: Cardiolipin-specific deacylase 1, mitochondrial; found in 2 microbes, among them Saccharomyces cerevisiae, Schizosaccharomyces pombe; source RHEA
CL(18:1(9Z)/17:0cycw7c/17:0cycw7c/17:0cycw7c) => 2-MLCL(18:1(9Z)/17:0cycw7c/17:0cycw7c/0:0); enzyme: Cardiolipin-specific deacylase 1, mitochondrial; found in 2 microbes, among them Saccharomyces cerevisiae, Schizosaccharomyces pombe; source RHEA
CL(18:1(9Z)/17:0cycw7c/17:0cycw7c/18:1(9Z)) => 2-MLCL(18:1(9Z)/17:0cycw7c/17:0cycw7c/0:0); enzyme: Cardiolipin-specific deacylase 1, mitochondrial; found in 2 microbes, among them Saccharomyces cerevisiae, Schizosaccharomyces pombe; source RHEA
CL(18:1(9Z)/17:0cycw7c/17:0cycw7c/19:0cycv8c) => 2-MLCL(18:1(9Z)/17:0cycw7c/17:0cycw7c/0:0); enzyme: Cardiolipin-specific deacylase 1, mitochondrial; found in 2 microbes, among them Saccharomyces cerevisiae, Schizosaccharomyces pombe; source RHEA
CL(18:1(9Z)/17:0cycw7c/18:1(9Z)/14:0) => 2-MLCL(18:1(9Z)/0:0/18:1(9Z)/14:0); enzyme: Cardiolipin-specific deacylase 1, mitochondrial; found in 2 microbes, among them Saccharomyces cerevisiae, Schizosaccharomyces pombe; source RHEA
CL(18:1(9Z)/17:0cycw7c/18:1(9Z)/17:0cycw7c) => 2-MLCL(18:1(9Z)/17:0cycw7c/18:1(9Z)/0:0); enzyme: Cardiolipin-specific deacylase 1, mitochondrial; found in 2 microbes, among them Saccharomyces cerevisiae, Schizosaccharomyces pombe; source RHEA
CL(18:1(9Z)/17:0cycw7c/19:0cycv8c/17:0cycw7c) => 2-MLCL(18:1(9Z)/17:0cycw7c/19:0cycv8c/0:0); enzyme: Cardiolipin-specific deacylase 1, mitochondrial; found in 2 microbes, among them Saccharomyces cerevisiae, Schizosaccharomyces pombe; source RHEA
CL(18:1(9Z)/18:1(11Z)/18:1(11Z)/18:1(11Z)) => 2-MLCL(18:1(9Z)/0:0/18:1(11Z)/18:1(11Z)); enzyme: Cardiolipin-specific deacylase 1, mitochondrial; found in 2 microbes, among them Saccharomyces cerevisiae, Schizosaccharomyces pombe; source RHEA
CL(18:1(9Z)/18:1(11Z)/18:1(11Z)/18:1(9Z)) => 2-MLCL(18:1(9Z)/0:0/18:1(11Z)/18:1(9Z)); enzyme: Cardiolipin-specific deacylase 1, mitochondrial; found in 2 microbes, among them Saccharomyces cerevisiae, Schizosaccharomyces pombe; source RHEA
CL(18:1(9Z)/18:1(11Z)/18:1(9Z)/18:1(11Z)) => 2-MLCL(18:1(9Z)/0:0/18:1(9Z)/18:1(11Z)); enzyme: Cardiolipin-specific deacylase 1, mitochondrial; found in 2 microbes, among them Saccharomyces cerevisiae, Schizosaccharomyces pombe; source RHEA
CL(18:1(9Z)/18:1(11Z)/18:1(9Z)/18:1(9Z)) => 2-MLCL(18:1(9Z)/0:0/18:1(9Z)/18:1(9Z)); enzyme: Cardiolipin-specific deacylase 1, mitochondrial; found in 2 microbes, among them Saccharomyces cerevisiae, Schizosaccharomyces pombe; source RHEA
CL(18:1(9Z)/18:1(9Z)/14:0/14:0) => 2-MLCL(18:1(9Z)/18:1(9Z)/14:0/0:0); enzyme: Cardiolipin-specific deacylase 1, mitochondrial; found in 2 microbes, among them Saccharomyces cerevisiae, Schizosaccharomyces pombe; source RHEA
CL(18:1(9Z)/18:1(9Z)/14:0/15:0cyclo) => 2-MLCL(18:1(9Z)/18:1(9Z)/14:0/0:0); enzyme: Cardiolipin-specific deacylase 1, mitochondrial; found in 2 microbes, among them Saccharomyces cerevisiae, Schizosaccharomyces pombe; source RHEA
CL(18:1(9Z)/18:1(9Z)/14:0/16:0) => 2-MLCL(18:1(9Z)/18:1(9Z)/14:0/0:0); enzyme: Cardiolipin-specific deacylase 1, mitochondrial; found in 2 microbes, among them Saccharomyces cerevisiae, Schizosaccharomyces pombe; source RHEA
CL(18:1(9Z)/18:1(9Z)/14:0/16:1(9Z)) => 2-MLCL(18:1(9Z)/18:1(9Z)/14:0/0:0); enzyme: Cardiolipin-specific deacylase 1, mitochondrial; found in 2 microbes, among them Saccharomyces cerevisiae, Schizosaccharomyces pombe; source RHEA
CL(18:1(9Z)/18:1(9Z)/14:0/17:0cycw7c) => 2-MLCL(18:1(9Z)/18:1(9Z)/14:0/0:0); enzyme: Cardiolipin-specific deacylase 1, mitochondrial; found in 2 microbes, among them Saccharomyces cerevisiae, Schizosaccharomyces pombe; source RHEA
CL(18:1(9Z)/18:1(9Z)/14:0/18:1(9Z)) => 2-MLCL(18:1(9Z)/18:1(9Z)/14:0/0:0); enzyme: Cardiolipin-specific deacylase 1, mitochondrial; found in 2 microbes, among them Saccharomyces cerevisiae, Schizosaccharomyces pombe; source RHEA
CL(18:1(9Z)/18:1(9Z)/14:0/19:0cycv8c) => 2-MLCL(18:1(9Z)/18:1(9Z)/14:0/0:0); enzyme: Cardiolipin-specific deacylase 1, mitochondrial; found in 2 microbes, among them Saccharomyces cerevisiae, Schizosaccharomyces pombe; source RHEA
CL(18:1(9Z)/18:1(9Z)/17:0cycw7c/14:0) => 2-MLCL(18:1(9Z)/18:1(9Z)/17:0cycw7c/0:0); enzyme: Cardiolipin-specific deacylase 1, mitochondrial; found in 2 microbes, among them Saccharomyces cerevisiae, Schizosaccharomyces pombe; source RHEA
CL(18:1(9Z)/18:1(9Z)/17:0cycw7c/15:0cyclo) => 2-MLCL(18:1(9Z)/18:1(9Z)/17:0cycw7c/0:0); enzyme: Cardiolipin-specific deacylase 1, mitochondrial; found in 2 microbes, among them Saccharomyces cerevisiae, Schizosaccharomyces pombe; source RHEA
CL(18:1(9Z)/18:1(9Z)/17:0cycw7c/16:0) => 2-MLCL(18:1(9Z)/18:1(9Z)/17:0cycw7c/0:0); enzyme: Cardiolipin-specific deacylase 1, mitochondrial; found in 2 microbes, among them Saccharomyces cerevisiae, Schizosaccharomyces pombe; source RHEA
CL(18:1(9Z)/18:1(9Z)/17:0cycw7c/16:1(9Z)) => 2-MLCL(18:1(9Z)/18:1(9Z)/17:0cycw7c/0:0); enzyme: Cardiolipin-specific deacylase 1, mitochondrial; found in 2 microbes, among them Saccharomyces cerevisiae, Schizosaccharomyces pombe; source RHEA
CL(18:1(9Z)/18:1(9Z)/17:0cycw7c/17:0cycw7c) => 2-MLCL(18:1(9Z)/18:1(9Z)/17:0cycw7c/0:0); enzyme: Cardiolipin-specific deacylase 1, mitochondrial; found in 2 microbes, among them Saccharomyces cerevisiae, Schizosaccharomyces pombe; source RHEA
CL(18:1(9Z)/18:1(9Z)/17:0cycw7c/18:1(9Z)) => 2-MLCL(18:1(9Z)/18:1(9Z)/17:0cycw7c/0:0); enzyme: Cardiolipin-specific deacylase 1, mitochondrial; found in 2 microbes, among them Saccharomyces cerevisiae, Schizosaccharomyces pombe; source RHEA
CL(18:1(9Z)/18:1(9Z)/17:0cycw7c/19:0cycv8c) => 2-MLCL(18:1(9Z)/18:1(9Z)/17:0cycw7c/0:0); enzyme: Cardiolipin-specific deacylase 1, mitochondrial; found in 2 microbes, among them Saccharomyces cerevisiae, Schizosaccharomyces pombe; source RHEA
CL(18:1(9Z)/18:1(9Z)/18:1(11Z)/18:1(11Z)) => 2-MLCL(18:1(9Z)/0:0/18:1(11Z)/18:1(11Z)); enzyme: Cardiolipin-specific deacylase 1, mitochondrial; found in 2 microbes, among them Saccharomyces cerevisiae, Schizosaccharomyces pombe; source RHEA
CL(18:1(9Z)/18:1(9Z)/18:1(11Z)/18:1(9Z)) => 2-MLCL(18:1(9Z)/0:0/18:1(11Z)/18:1(9Z)); enzyme: Cardiolipin-specific deacylase 1, mitochondrial; found in 2 microbes, among them Saccharomyces cerevisiae, Schizosaccharomyces pombe; source RHEA
CL(18:1(9Z)/18:1(9Z)/18:1(9Z)/14:0) => 2-MLCL(18:1(9Z)/0:0/18:1(9Z)/14:0); enzyme: Cardiolipin-specific deacylase 1, mitochondrial; found in 2 microbes, among them Saccharomyces cerevisiae, Schizosaccharomyces pombe; source RHEA
CL(18:1(9Z)/18:1(9Z)/18:1(9Z)/17:0cycw7c) => 2-MLCL(18:1(9Z)/18:1(9Z)/18:1(9Z)/0:0); enzyme: Cardiolipin-specific deacylase 1, mitochondrial; found in 2 microbes, among them Saccharomyces cerevisiae, Schizosaccharomyces pombe; source RHEA
CL(18:1(9Z)/18:1(9Z)/18:1(9Z)/18:1(11Z)) => 2-MLCL(18:1(9Z)/0:0/18:1(9Z)/18:1(11Z)); enzyme: Cardiolipin-specific deacylase 1, mitochondrial; found in 2 microbes, among them Saccharomyces cerevisiae, Schizosaccharomyces pombe; source RHEA
CL(18:1(9Z)/18:1(9Z)/18:1(9Z)/19:0cycw7) => 2-MLCL(18:1(9Z)/18:1(9Z)/18:1(9Z)/0:0); enzyme: Cardiolipin-specific deacylase 1, mitochondrial; found in 2 microbes, among them Saccharomyces cerevisiae, Schizosaccharomyces pombe; source RHEA
CL(18:1(9Z)/18:1(9Z)/19:0cycv8c/14:0) => 2-MLCL(18:1(9Z)/18:1(9Z)/19:0cycv8c/0:0); enzyme: Cardiolipin-specific deacylase 1, mitochondrial; found in 2 microbes, among them Saccharomyces cerevisiae, Schizosaccharomyces pombe; source RHEA
CL(18:1(9Z)/18:1(9Z)/19:0cycv8c/15:0cyclo) => 2-MLCL(18:1(9Z)/18:1(9Z)/19:0cycv8c/0:0); enzyme: Cardiolipin-specific deacylase 1, mitochondrial; found in 2 microbes, among them Saccharomyces cerevisiae, Schizosaccharomyces pombe; source RHEA
CL(18:1(9Z)/18:1(9Z)/19:0cycv8c/16:0) => 2-MLCL(18:1(9Z)/18:1(9Z)/19:0cycv8c/0:0); enzyme: Cardiolipin-specific deacylase 1, mitochondrial; found in 2 microbes, among them Saccharomyces cerevisiae, Schizosaccharomyces pombe; source RHEA
CL(18:1(9Z)/18:1(9Z)/19:0cycv8c/16:1(9Z)) => 2-MLCL(18:1(9Z)/18:1(9Z)/19:0cycv8c/0:0); enzyme: Cardiolipin-specific deacylase 1, mitochondrial; found in 2 microbes, among them Saccharomyces cerevisiae, Schizosaccharomyces pombe; source RHEA
CL(18:1(9Z)/18:1(9Z)/19:0cycv8c/17:0cycw7c) => 2-MLCL(18:1(9Z)/18:1(9Z)/19:0cycv8c/0:0); enzyme: Cardiolipin-specific deacylase 1, mitochondrial; found in 2 microbes, among them Saccharomyces cerevisiae, Schizosaccharomyces pombe; source RHEA
CL(18:1(9Z)/19:0cycv8c/14:0/14:0) => 2-MLCL(18:1(9Z)/19:0cycv8c/14:0/0:0); enzyme: Cardiolipin-specific deacylase 1, mitochondrial; found in 2 microbes, among them Saccharomyces cerevisiae, Schizosaccharomyces pombe; source RHEA
CL(18:1(9Z)/19:0cycv8c/14:0/18:1(9Z)) => 2-MLCL(18:1(9Z)/19:0cycv8c/14:0/0:0); enzyme: Cardiolipin-specific deacylase 1, mitochondrial; found in 2 microbes, among them Saccharomyces cerevisiae, Schizosaccharomyces pombe; source RHEA
CL(18:1(9Z)/19:0cycv8c/14:0/19:0cycv8c) => 2-MLCL(18:1(9Z)/19:0cycv8c/14:0/0:0); enzyme: Cardiolipin-specific deacylase 1, mitochondrial; found in 2 microbes, among them Saccharomyces cerevisiae, Schizosaccharomyces pombe; source RHEA
CL(18:1(9Z)/19:0cycv8c/17:0cycw7c/17:0cycw7c) => 2-MLCL(18:1(9Z)/19:0cycv8c/17:0cycw7c/0:0); enzyme: Cardiolipin-specific deacylase 1, mitochondrial; found in 2 microbes, among them Saccharomyces cerevisiae, Schizosaccharomyces pombe; source RHEA
CL(18:1(9Z)/19:0cycv8c/17:0cycw7c/18:1(9Z)) => 2-MLCL(18:1(9Z)/19:0cycv8c/17:0cycw7c/0:0); enzyme: Cardiolipin-specific deacylase 1, mitochondrial; found in 2 microbes, among them Saccharomyces cerevisiae, Schizosaccharomyces pombe; source RHEA
CL(18:1(9Z)/19:0cycv8c/18:1(9Z)/14:0) => 2-MLCL(18:1(9Z)/0:0/18:1(9Z)/14:0); enzyme: Cardiolipin-specific deacylase 1, mitochondrial; found in 2 microbes, among them Saccharomyces cerevisiae, Schizosaccharomyces pombe; source RHEA
CL(18:1(9Z)/19:0cycv8c/18:1(9Z)/17:0cycw7c) => 2-MLCL(18:1(9Z)/19:0cycv8c/18:1(9Z)/0:0); enzyme: Cardiolipin-specific deacylase 1, mitochondrial; found in 2 microbes, among them Saccharomyces cerevisiae, Schizosaccharomyces pombe; source RHEA
CL(18:1(9Z)/19:0cycv8c/19:0cycv8c/14:0) => 2-MLCL(18:1(9Z)/19:0cycv8c/19:0cycv8c/0:0); enzyme: Cardiolipin-specific deacylase 1, mitochondrial; found in 2 microbes, among them Saccharomyces cerevisiae, Schizosaccharomyces pombe; source RHEA
CL(18:1(9Z)/19:1(9Z)/18:1(9Z)/19:1(9Z)) => 2-MLCL(18:1(9Z)/0:0/18:1(9Z)/19:1(9Z)); enzyme: Cardiolipin-specific deacylase 1, mitochondrial; found in 2 microbes, among them Saccharomyces cerevisiae, Schizosaccharomyces pombe; source RHEA
CL(19:0/16:1(9Z)/14:0/14:0) => 2-MLCL(19:0/0:0/14:0/14:0); enzyme: Cardiolipin-specific deacylase 1, mitochondrial; found in 2 microbes, among them Saccharomyces cerevisiae, Schizosaccharomyces pombe; source RHEA
CL(19:0/16:1(9Z)/16:0/16:0) => 2-MLCL(19:0/0:0/16:0/16:0); enzyme: Cardiolipin-specific deacylase 1, mitochondrial; found in 2 microbes, among them Saccharomyces cerevisiae, Schizosaccharomyces pombe; source RHEA
CL(19:0/16:1(9Z)/19:0/16:1(9Z)) => 2-MLCL(19:0/0:0/19:0/16:1(9Z)); enzyme: Cardiolipin-specific deacylase 1, mitochondrial; found in 2 microbes, among them Saccharomyces cerevisiae, Schizosaccharomyces pombe; source RHEA
CL(19:0/18:1(11Z)/14:0/14:0) => 2-MLCL(19:0/0:0/14:0/14:0); enzyme: Cardiolipin-specific deacylase 1, mitochondrial; found in 2 microbes, among them Saccharomyces cerevisiae, Schizosaccharomyces pombe; source RHEA
CL(19:0/18:1(11Z)/19:0/18:1(11Z)) => 2-MLCL(19:0/0:0/19:0/18:1(11Z)); enzyme: Cardiolipin-specific deacylase 1, mitochondrial; found in 2 microbes; source RHEA
CL(19:0/18:1(11Z)/19:0/19:0) => 2-MLCL(19:0/0:0/19:0/19:0); enzyme: Cardiolipin-specific deacylase 1, mitochondrial; found in 2 microbes, among them Saccharomyces cerevisiae, Schizosaccharomyces pombe; source RHEA
CL(19:0cycv8c/10:0(3-OH)/10:0/10:0) => 2-MLCL(19:0cycv8c/10:0(3-OH)/10:0/0:0); enzyme: Cardiolipin-specific deacylase 1, mitochondrial; found in 2 microbes, among them Saccharomyces cerevisiae, Schizosaccharomyces pombe; source RHEA
CL(19:0cycv8c/10:0(3-OH)/19:0cycv8c/10:0(3-OH)) => 2-MLCL(19:0cycv8c/10:0(3-OH)/19:0cycv8c/0:0); enzyme: Cardiolipin-specific deacylase 1, mitochondrial; found in 2 microbes, among them Saccharomyces cerevisiae, Schizosaccharomyces pombe; source RHEA

Reaction type: Deacylation